Protein: Trpm7 (transient receptor potential cation channel, subfamily M, member 7)
Species: Mus musculus
Database: PhosphoSitePlus regulatory sites
Protein type: Channel, cation; EC 2.7.11.1; KINASE; Kinase, protein; Membrane protein, integral; Membrane protein, multi-pass; Protein kinase, Ser/Thr (non-receptor); Protein kinase, atypical
UniProt: Q923J1

Modified sites with a known effect (6):
- S1269 phosphorylation: NEITRELsISKHLAQ | function: activity, induced | note: cAMP dependent Ca2+ influx | PMID 30615643
- S1360 phosphorylation: ALFPSAVsPPELRQR | function: protein stabilization; intracellular localization | note: regulates proteosome-mediated turnover | PMID 29866880
- S1403 phosphorylation: PPTKFSVsTPSQPSC | function: molecular association, regulation; intracellular localization | protein binding: 14-3-3 theta (induced) | note: S1403 is a stronger interaction site | PMID 29866880
- D1510 caspase cleavage: TEDSPEVdSKAALLP | function: activity, induced | process: apoptosis, induced | note: increase channel current | PMID 22698280
- S1511 phosphorylation: EDSPEVDsKAALLPD | function: molecular association, regulation | protein binding: RHOA (induced) | PMID 31844251
- S1567 phosphorylation: NLMRLSQsIPFVPVP | function: molecular association, regulation; intracellular localization | protein binding: 14-3-3 theta (induced) | note: S1403 is a stronger interaction site | PMID 29866880
